alizapride
Cavia porcellus, Comparative Toxicogenomics Database, MeSH C033968

Alizapride results in decreased expression of protein:
- FCGR2B (PMID 10075867)
